EC 1.1.1.56: ribitol 2-dehydrogenase

Class: Oxidoreductases (EC 1.-.-.-) > Acting on the CH-OH group of donors (EC 1.1.-.-) > With NAD(+) or NADP(+) as acceptor (EC 1.1.1.-)
Reaction catalysed:
- ribitol + NAD(+) = D-ribulose + NADH + H(+)
Rhea reactions: ribitol + NAD(+) = D-ribulose + NADH + H(+) (RHEA:20053)
Cofactors recorded on its proteins: Zn(2+) (2)

Swiss-Prot proteins (3 in 3 organisms):
- Arabidopsis thaliana (Mouse-ear cress): SDH (Q9FJ95)
- Homo sapiens (Human): SORD (Q00796)
- Klebsiella aerogenes (Enterobacter aerogenes): rbtD (P00335)
